N-(2-(4-(4,9-diethoxy-1-oxo-1,3-dihydro-2H-benzo(f)isoindol-2-yl)phenyl)acetyl)benzene sulphonamide
Homo sapiens, Comparative Toxicogenomics Database, MeSH C515270

Effects on cell and tissue processes:
- N-(2-(4-(4,9-diethoxy-1-oxo-1,3-dihydro-2H-benzo(f)isoindol-2-yl)phenyl)acetyl)benzene sulphonamide promotes the reaction [APP protein modified form results in decreased cellular metabolic process], in Neurons, Cell Line, Tumor (PMID 28721267)
